Organism: Saccharomyces cerevisiae S288C
Source: Gene Ontology annotations (SGD)

Activated targets (2):
- FET4 (S000004938), Fet4p: target of positive regulation of transcription by RNA polymerase II, mutant phenotype, PMID 12095998
- RNR1 (P21524), ribonucleotide-diphosphate reductase subunit RNR1: target of positive regulation of transcription by RNA polymerase II, mutant phenotype, during or as part of response to iron ion starvation, PMID 32147528

Repressed targets (1):
- DDL1 (S000005548), putative carboxylic ester hydrolase: target of negative regulation of transcription by RNA polymerase II, mutant phenotype, PMID 27402848

Regulon: AFT1 regulon
Regulator gene: S000003039, DNA-binding transcription factor AFT1
